PHYHD1 (Homo sapiens): relations recorded in Comparative Toxicogenomics Database
Gene-to-gene relations here were derived automatically, often by joining two papers through a shared chemical. They need not mean that one gene acts on the other.

PHYHD1 has its expression controlled by NOG [PMID 27188386]; PPARA [PMID 19710929].
PHYHD1 is affected by 2,3,7,8-tetrachlorodibenzodioxine [PMID 20106945, 21215274, 21632981]; Licochalcone B [PMID 33647349]; O-methyleugenol [PMID 32234424]; Resveratrol [PMID 23557933]; acrylamide [PMID 32763439]; aflatoxin B1 [PMID 19770486, 20106945, 22100608]; aristolochic acid A [PMID 33212167]; arsenite(3-) [PMID 23974009]; benzo[a]pyrene [PMID 19770486, 21715664, 27901495, 32234424]; bisphenol A [PMID 25181051, 27685785, 30951980, 33221593]; cadmium atom [PMID 35301059]; cyclosporin A [PMID 20106945, 27989131]; dorsomorphin [PMID 27188386]; ethylparaben [PMID 37690743]; ivermectin [PMID 32959892]; methylmercury chloride [PMID 28001369]; nickel atom [PMID 25583101]; paracetamol [PMID 29067470, 33387578]; pirinixic acid [PMID 19710929]; quercetin [PMID 21632981]; silicon dioxide [PMID 25895662]; sunitinib [PMID 31533062]; urethane [PMID 28818685]; valproic acid [PMID 23179753, 24383497, 24896083, 25979313, 26272509, 27188386 and 2 more].